CYP2E1 substrate
KEGG drug group DG02855

## Class
  Metabolizing enzyme substrate

## Members
  Carvedilol
  D00255  Carvedilol (JP19/USP/INN)  <JP/US>
  D03415  Carvedilol phosphate (USAN); Carvedilol phosphate hydrate (JAN)  <US>
  D00592  Dapsone (USP); Diaphenylsulfone (JAN)  <JP/US>
  Caffeine
  D00528  Caffeine (USP); Anhydrous caffeine (JP19)  <JP>
  D01453  Caffeine hydrate (JP19)  <JP>
  D07603  Caffeine citrate (USP)  <US>
  D09785  Delamanid (JAN/USAN)  <JP>
  Selumetinib
  D09666  Selumetinib (USAN/INN)
  D10024  Selumetinib sulfate (JAN/USAN)  <JP/US>
  D01583  Pirfenidone (JAN/USAN/INN)  <JP/US>
  D00542  Halothane (JP19/USP/INN)
  D00543  Enflurane (JP19/USP/INN)
  D00544  Methoxyflurane (USP/INN)
  Naratriptan
  D08255  Naratriptan (INN)
  D00674  Naratriptan hydrochloride (JAN/USP)  <JP/US>
  D11150  Cenobamate (JAN/USAN/INN)  <US>
  D02624  Eszopiclone (JAN/USP/INN)  <JP/US>
  Dexmedetomidine
  D00514  Dexmedetomidine (USAN/INN)
  D01205  Dexmedetomidine hydrochloride (JAN/USP)  <JP/US>
  D02311  Acetone (NF)
